# glucitol/sorbitol PTS system EIIB component
KEGG ortholog K02782
Symbol: srlE
EC: 2.7.1.198

## Reactions catalysed
- Protein N(pi)-phospho-L-histidine + D-Sorbitol <=> Protein histidine + Sorbitol 6-phosphate (R05820)

## Pathways
- Fructose and mannose metabolism (map00051)
- Metabolic pathways (map01100)
- Phosphotransferase system (PTS) (map02060)

## Functional classification
- KEGG Orthology (KO) > Brite Hierarchies > Protein families: signaling and cellular processes > Transporters
- Enzymes > 2. Transferases > 2.7  Transferring phosphorus-containing groups > 2.7.1  Phosphotransferases with an alcohol group as acceptor > 2.7.1.198  protein-Npi-phosphohistidine---D-sorbitol phosphotransferase
- Transporters > Phosphotransferase system (PTS) > Enzyme II > Glucitol/sorbitol-specific II component

## Genes in model organisms
- Escherichia coli K-12 MG1655: srlE

## Cross-references
- COG: COG3732
- GO: 0008982
- TC: 4.A.4.1

## References
- Reizer J et al. Proposed topology of the glucitol permeases of Escherichia coli and Clostridium acetobutylicum. Curr Microbiol 33:331-3 (1996) PMID:8875915
